Pathway figure: ECD in Cancers
Paper: An overview of vital functions of human ecdysoneless (ECD), a highly conserved protein. Kexin Liu, et al. Biosci Rep. 2025 Nov 27;45(11). PMC12751037, F5
Text mining of the figure suggests these Homo sapiens genes: POU2F1, ECD, HNRNPF, ZFP91

Caption: ACK1 phosphorylates AKT at Thr-308 and Ser-473. The AKT pathway is activated to up-regulate POU2F1, which regulates ECD expression in gastric cancer cells by directly binding to the promoter region of ECD. ECD interacts with mutant RAS to promote cancer development. ECD (amino acids 13–383) competitively binds to hnRNP F, thereby preventing hnRNP F from interacting with ZFP91 and preventing ZFP91-mediated ubiquitination and proteasomal degradation of hnRNP F. Citations: [10,23–25,38]. hnRNP F, heterogeneous nuclear ribonucleoprotein F
